An enzyme

## Reaction
* Hydrolyses glutaminyl bonds, and activity is further restricted by preferences for the amino acids in P6 - P1' that vary with the species of potyvirus, e.g. Glu-Xaa-Xaa-Tyr-Xaa-Gln!(Ser or Gly) for the enzyme from tobacco etch virus. The natural substrate is the viral polyprotein, but other proteins and oligopeptides containing the appropriate consensus sequence are also cleaved.

This enzyme is nuclear-inclusion-a endopeptidase.
EC 3.4.22.44
Class: Hydrolases > Acting on peptide bonds (peptidases) > Cysteine endopeptidases
Also called: potyvirus NIa protease

## Comment
* The potyviruses cause diseases in plants, and inclusion bodies appear in the host cell nuclei; protein a of the inclusion bodies is the endopeptidase. The enzyme finds practical use when encoded in vectors for the artificial expression of recombinant fusion proteins, since it can confer on them the capacity for autolytic cleavage. It is also reported that transgenic plants expressing the enzyme are resistant to viral infection. Type example of peptidase family C4.

## Orthologs
* Potyvirus nuclear-inclusion-a endopeptidase (NIa-pro, K26801)

## History
* EC 3.4.22.44 created 2000

## References
* Fellers JP et al. The NIa-proteinase of different plant potyviruses provides specific resistance to viral infection. Crop Sci 38:1309-1319 (1998)
* Kim D-H and Choi KY. Potyvirus NIa protease. In: Barrett AJ, Rawlings ND, Woessner JF (eds). Handbook of Proteolytic Enzymes. London: Academic Press; 1998. p. 721-723.
* Takahashi T et al. Direct formation of human interleukin-11 by cis-acting system of plant virus protease in Escherichia coli. Biosci Biotechnol Biochem 62:953-8 (1998) PMID:9648226
* Kim DH et al. Effects of internal cleavages and mutations in the C-terminal region of NIa protease of turnip mosaic potyvirus on the catalytic activity. Virology 226:183-90 (1996) PMID:8955037
